A KEGG ortholog group

## Functional classification
* KEGG Orthology (KO) > Brite Hierarchies > Protein families: genetic information processing > Messenger RNA biogenesis
* KEGG Orthology (KO) > Brite Hierarchies > Protein families: genetic information processing > Ribosome biogenesis
* Messenger RNA biogenesis > Eukaryotic type > mRNA surveillance and transport factors > Factors involved in mRNA localization > Cargo complex
* Ribosome biogenesis > Eukaryotic type > Pre-60S particles > Other pre-60S particles

The ortholog described above: pumilio homology domain family member 6
KEGG ortholog K14844
Symbol: PUF6

## Genes in model organisms
* Homo sapiens (human): PUM3
* Mus musculus (house mouse): Pum3
* Drosophila melanogaster (fruit fly): peng
* Caenorhabditis elegans (nematode): puf-12
* Saccharomyces cerevisiae (budding yeast): PUF6
* Arabidopsis thaliana (thale cress): PUM24
* Rattus norvegicus (rat): Pum3l1, Pum3
* Danio rerio (zebrafish): pum3
* Schizosaccharomyces pombe (fission yeast): puf6
* Oryza sativa japonica (Japanese rice): 4334667

## References
* Gu W et al. A new yeast PUF family protein, Puf6p, represses ASH1 mRNA translation and is required for its localization. Genes Dev 18:1452-65 (2004) doi:10.1101/gad.1189004
